Organism: Homo sapiens
Type: enzyme
EC: 2.8.2.-
Location: Golgi apparatus membrane; Single-pass type II membrane protein
General function: Involved in sulfotransferase activity
Specific function: Sulfotransferase that catalyzes the transfer of sulfate to the position 2 of uronyl residues. Has mainly activity toward iduronyl residues in dermatan sulfate, and weaker activity toward glucuronyl residues of chondroitin sulfate. Has no activity toward desulfated N-resulfated heparin
Domains: Sulfotransfer_2 (PF03567)

Associated metabolites
Dermatan sulfate

Gene Ontology
Component: membrane part; intrinsic to membrane; integral to membrane; cell part
Function: sulfotransferase activity; catalytic activity; transferase activity; transferase activity, transferring sulfur-containing groups
Process: metabolic process; primary metabolic process; carbohydrate metabolic process; carbohydrate biosynthetic process

References
PMID 14574404, PMID 14702039, PMID 15489334, PMID 10187838

Protein: Uronyl 2-sulfotransferase (gene UST, UniProt Q9Y2C2, HMDBP03248, locus 6q25.1)